Reaction: 1-9,12-octadecadienoyl-2-hexadecanoyl-sn-glycerol-3-phosphate (MNXM1093562) + choline (MNXM90) = Phosphatidylcholine(18:2(9Z,12Z)/16:0) (MNXM1093779) + H2O (WATER)
Not balanced or not checked.
Compounds:
- 1-9,12-octadecadienoyl-2-hexadecanoyl-sn-glycerol-3-phosphate (MNXM1093562; biggM:pa182n6160)
- choline (MNXM90; chebi:15354), C5H14NO, charge 1, SMILES C[N+](C)(C)CCO
- Phosphatidylcholine(18:2(9Z,12Z)/16:0) (MNXM1093779; biggM:pc182n6160)
- H2O (WATER; mnx:WATER), H2O, charge 0, SMILES [H]O[H]

The same reaction in each source database:
- BiGG: Choline C5H14NO + H+ + 1-9,12-octadecadienoyl-2-hexadecanoyl-sn-glycerol-3-phosphate = H2O H2O + Phosphatidylcholine(18:2(9Z,12Z)/16:0)

Names: Phospholipase D (18:2(9Z,12Z)/16:0) (phosphatidylcholine)

Source identifiers: BiGG PLDPC_LNA_PALM_c
MetaNetX MNXR162134
